Reaction: L-alanine + L-leucine = L-alanyl-L-leucine + H2O
Mass and charge balanced.
Compounds:
- L-alanine (MNXM1105732; chebi:57972), C3H7NO2, charge 0, SMILES C[C@H]([NH3+])C(=O)[O-]
- L-leucine (MNXM1106761; chebi:57427), C6H13NO2, charge 0, SMILES CC(C)C[C@H]([NH3+])C(=O)[O-]
- L-alanyl-L-leucine (MNXM1371214; chebi:74389), C9H18N2O3, charge 0, SMILES CC(C)C[C@H](NC(=O)[C@H](C)[NH3+])C(=O)[O-]
- H2O (WATER; mnx:WATER), H2O, charge 0, SMILES [H]O[H]

The same reaction in each source database:
- MetaCyc: L-alanyl-L-leucine + H2O => L-alanine + L-leucine
- Rhea: L-alanyl-L-leucine + H2O = L-leucine + L-alanine
- ModelSEED: H2O + Ala-Leu = L-Alanine + L-Leucine

Names: RXN0-6979.c; Ala-Leu aminopeptidase; aminopeptidase; methionyl aminopeptidase; cytosol non-specific dipeptidase
EC numbers: 3.4.13.18 (cytosol non-specific dipeptidase)
Source identifiers: MetaCyc RXN0-6979, Rhea 37291, ModelSEED rxn12643
MetaNetX MNXR123348
